a [oligopeptide] (cpd42029) in ModelSEED biochemistry

Formed in:
- H2O [inside] + ATP [inside] + a [oligopeptide] [inside] => ADP [inside] + Phosphate [inside] + H+ [inside] + a [oligopeptide] [outside] (rxn48905)